# GTPase IMAP family member 7
KEGG ortholog K27773
Symbol: GIMAP7

Functional classification
  KEGG Orthology (KO) > Brite Hierarchies > Protein families: genetic information processing > Membrane trafficking
  Membrane trafficking > Others > Specific organelles associated proteins > Lipid droplets

Genes in model organisms
  Homo sapiens (human): GIMAP7
  Mus musculus (house mouse): Gimap7
  Rattus norvegicus (rat): Gimap7

References
  Schwefel D et al. Structural insights into the mechanism of GTPase activation in the GIMAP family. Structure 21:550-9 (2013) doi:10.1016/j.str.2013.01.014
